SynGO synapse annotation of Yes1
GO-CAM causal activity model. Organism: Rattus norvegicus.
Rationale: Fig. 1. Yes protein tyrosine kinase is partially localized in the PSD fraction. Literal: "The subcellular distribution of Src has been previously determined (Huang et al., 2001) and thus Src was used as a positive control in these experiments. The pattern of relative abundance of Lck and Lyn in the various subcellular fractions, as compared with the starting homogenate (H), was similar to that of Src (Fig. 1A). In contrast, the pattern of relative abundance of Yes was distinct from that of Src (Fig. 1A) but similar to that of Fyn (not illustrated)." Fig. 2, using synaptosomal preparation Yes co-immunoprecipitates with PSD-95. Literal: PSD-95 was immunoprecipitated using a monoclonal anti-PSD-95 antibody and we found a doublet corresponding to PSD-95 in the starting material and immunoprecipitates (Fig. 2). We also found that the immunoprecipitates contained the NR2A subunit of the NMDA receptor (NMDAR2A) indicating that the conditions were appropriate for detecting co-immunoprecipitation of proteins associated with PSD-95. Using these conditions, we found that Lyn, Src, and Yes, but not Lck, were co-immunoprecipitated with PSD-95 (Fig. 2)." Fig. 4. yes binds directly to PSD-95 in a GST-pulldown experiment. Literal: "To determine whether PSD-95 may interact directly with Lyn, Src, or Yes PTKs, we performed in vitro binding experiments with purified recombinant Lyn, Src, and Yes proteins, and GST fusion proteins containing regions of PSD-95. As illustrated in Fig. 4A, these regions were the N-terminal half of PSD-95 including the three PDZ domains (GST-PDZ123), the SH3 domain (GST-SH3), and the guanylate kinase homology domain (GST-GK). We found that GST-PDZ123 pulled down Lyn, Src, or Yes in vitro. Likewise GST-SH3 pulled down each of the three Src family kinases (Fig. 4B). ... From these findings, we concluded that Lyn, Src, and Yes may interact directly with PSD-95 via the PDZ123 or SH3 regions but not the GK region.". Experimental description: Rat brains are used for the biochemical fractionation experiments. Literal from M&M: "2.1. Tissue preparation Subcellular fractionation was performed using methods modified from Huttner et al. (1983) and Lin et al. (1998). Briefly, adult male rat forebrain Dounce homogenate (H) was centrifuged at 1000g to remove nuclei and other large debris (pelleted in P1)."
Gene products: Yes1

Annotated activities:
1. activity of Yes1 [PMID 14529711]
   occurs in: postsynaptic specialization, intracellular component (part of glutamatergic synapse (part of brain)) [PMID 14529711]